Regulated operon: pcrBA-ligA-yerH
Species: Bacillus subtilis 168
Database: DBTBS 4.1

Genes
Genes Synonyms Direction Genome position Function COG ID
pcrB yerE + 718622..719308 COG1646R
pcrA yerF + 719370..721589 COG0210L
ligA yerG + 721613..723619 COG0272L
yerH
+ 723635..724825 COG4851R

Operon evidence: Genome analysis
Reference: Petit MA, et al. (1998)

Promoters

Binding factor Regulation Location Absolute position Binding seq.(cis-element) Experimental evidence
LexA Negative ND 719330..719353 ATGATAGAACGTATGTTTTGTATA Au N, et al. (2005): GS AR DB

Terminator

Terminator sequence Absolute position Position from stop codon Free energy [kcal/mol] Downstream of
ATGACTGATAGAAAACCCTTGTGCCATATTGGCACAAGGGTTTTTATGTTACAAT
               >>>>>>>>>>>   <<<<<<<<<<<
724833..724857
8..32
-22.1
yerH
